Complex: CST complex
Organism: Homo sapiens
Complex Portal accession: CPX-2129
Also called: Stn1-Ten1 complex

Binds to ssDNA without sequence specificity. May play a role in telomere metabolism, protecting telomeres from DNA degradation.

Properties: heterotrimer

Gene Ontology: CST complex (GO:1990879); telomere maintenance via telomere lengthening (GO:0010833); single-stranded telomeric DNA binding (GO:0043047)

Components:
- CTC1 (CST complex subunit CTC1, UniProt Q2NKJ3)
- TEN1 (CST complex subunit TEN1, UniProt Q86WV5)
- STN1 (CST complex subunit STN1, UniProt Q9H668)

PDB structures: 4JOI
hu.MAP: huMAP3_05430.1
Evidence: physical interaction evidence used in manual assertion (ECO:0000353); intact:EBI-8793146